PTPRM: pathway-derived functional interactions
Reactome functional interaction network. Organism: Homo sapiens.

PTPRM acts on [activation] PIP5K1C.
PTPRM is acted on by [activation] AFDN, NECTIN3.